MetaCyc pathway: methylamine degradation II

3 reactions in ModelSEED biochemistry, ordered through shared intermediates.

1. rxn01159 | L-Glutamate:methylamine ligase (ADP-forming) | ATP + L-Glutamate + Methanamine <=> ADP + Phosphate + H+ + N5-Methyl-L-glutamine | EC 6.3.4.12
2. rxn23236 | N-methyl-L-glutamate synthase | H2O + N5-Methyl-L-glutamine <=> NH3 + N-Methyl-L-glutamate | EC 2.1.1.21
3. rxn20200 | N-methyl-L-glutamate:acceptor oxidoreductase (demethylating) | H2O + N-Methyl-L-glutamate + Acceptor <=> L-Glutamate + Formaldehyde + Donor-H2 | EC 1.5.99.5

Classes: Methylamine Degradation; Amine and Polyamine Degradation; Degradation/Utilization/Assimilation

Contained in: superpathway of trimethylamine degradation